neomycin biosynthetic gene cluster from Streptomyces fradiae ATCC 10745 = DSM 40063 (MIBiG BGC0000710)

Organism: Streptomyces fradiae ATCC 10745 = DSM 40063 (NCBI taxon 1319510)
Biosynthetic class: saccharide
Locus: AJ786317.1
Annotation: completeness unknown, quality questionable, entry retired (Duplicate of BGC0000709).

Compounds
- neomycin: C23H46N6O13, 614.3123 Da; SMILES C1[C@H]([C@@H]([C@H]([C@@H]([C@H]1N)O[C@@H]2[C@@H]([C@H]([C@@H]([C@H](O2)CN)O)O)N)O[C@H]3[C@@H]([C@@H]([C@H](O3)CO)O[C@@H]4[C@@H]([C@H]([C@@H]([C@@H](O4)CN)O)O)N)O)O)N; database ids pubchem:8378

References: url:https://www.cheric.org/research/tech/periodicals/view.php?seq=458085

See also: BGC0000709